Regulon: CcpA regulon
Species: Bacillus halodurans C-125
Database: RegPrecise 3
Biological process: Carbon catabolism
Effector: HPr, phosphocarrier protein
Regulator family: LacI
Regulator locus tag: BH3241
Regulog: CcpA - Bacillales
Regulator type: Transcription factor
Size: 120 genes in 49 operons
Method: comparative genomics reconstruction; positions are relative to the first gene's start codon

Regulated operons:
- glcK. Site: ATGAAAACGGTTTATG at -206 (score 4.4). Genes: glcK (BH1425): Glucokinase (EC 2.7.1.2).
- yqgW. Site: AAGAAAACGTTTAAAA at -168 (score 4.5). Genes: yqgW (BH2819): Alkaliphily related protein.
- acoR. Site: TTGTTAGCGCTTTCTT at -117 (score 4.7). Genes: acoR (BH1826): Transcriptional activator of acetoin dehydrogenase operon AcoR.
- mtlA-mtlR-mtlF-mtlD. Site: ATGAGAGCGCTTTATT at -39 (score 4.3). Genes: mtlA (BH3854): PTS family mannitol-permease II, BC component; mtlR (BH3853): Mannitol operon activator, BglG family; mtlF (BH3852): PTS mannitol-specific enzyme IIA component; mtlD (BH3851): Mannitol-1-phosphate 5-dehydrogenase (EC 1.1.1.17).
- xylA-xylB. Site: TTGATAACGCTTACTT at -33 (score 4.7). Genes: xylA (BH2757): Xylose isomerase (EC 5.3.1.5); xylB (BH2756): Xylulose kinase (EC 2.7.1.17).
- ytcP-ytcQ. Site: ATGATAGCGCTTTCTT at -66 (score 4.9). Genes: ytcP (BH0481): ABC superfamily ATP binding cassette transporter, membrane protein; ytcQ (BH0482): Sugar ABC transporter substrate-binding protein.
- iolB-iolC-iolD-iolE-iolG-iolI-iolJ. Sites: TTGAAAACGATTTCAG at -281 (score 4.8); CTGAAAGCGCTTTTAA at -142 (score 4.5); ATGAAATCGATTACAA at -44 (score 4.5). Genes: iolB (BH2320): 5-deoxy-glucuronate isomerase (EC 5.3.1.-); iolC (BH2319): 5-keto-2-deoxygluconokinase (EC 2.7.1.92); iolD (BH2318): Epi-inositol hydrolase (EC 3.7.1.-); iolE (BH2317): Inosose dehydratase (EC 4.2.1.44); iolG (BH2316): Myo-inositol 2-dehydrogenase 1 (EC 1.1.1.18); iolI (BH2315): Inosose isomerase (EC 5.3.99.-); iolJ (BH2314): Fructose-bisphosphate aldolase class II (EC 4.1.2.13).
- iolA. Sites: AAAAAAGCGTTTACAA at -151 (score 4.5); ATGAAATCGATTTCAA at -85 (score 4.5). Genes: iolA (BH2312): Methylmalonate-semialdehyde dehydrogenase [inositol] (EC 1.2.1.27).
- cycB-ganP-ganQ-ganA. Site: TATAAAACGCTTTCAT at -55 (score 4.4). Genes: cycB (BH2019): Maltose/maltodextrin ABC transporter, substrate binding periplasmic protein; ganP (BH2020): Maltose/maltodextrin ABC transporter, permease protein; ganQ (BH2021): ABC-type maltose/maltodextrin transport system, permease component; ganA (BH2022): Beta-galactosidase (EC 3.2.1.23).
- BH3824-ywfI. Site: TTTAAAGCGTTTCCAA at -114 (score 4.7). Genes: BH3824: Enoyl-CoA hydratase (EC 4.2.1.17); ywfI (BH3825): Predicted heme peroxidase involved in anaerobic stress response.
- araF-araG-araH. Site: ATGACAACGCTTTCAT at -64 (score 5). Genes: araF (BH3442): L-arabinose-binding periplasmic protein precursor AraF (TC 3.A.1.2.2); araG (BH3441): L-arabinose transport ATP-binding protein AraG (TC 3.A.1.2.2); araH (BH3440): L-arabinose transport system permease protein (TC 3.A.1.2.2).
- dctP-dctM-dctQ-BH0704-BH0705-uxuA-fabG. Site: TTGAAAAGGTTTACAA at -76 (score 4.7). Genes: dctP (BH0701): TRAP-type C4-dicarboxylate transport system, periplasmic component; dctM (BH0702): TRAP-type C4-dicarboxylate transport system, small permease component; dctQ (BH0703): TRAP-type C4-dicarboxylate transport system, large permease component; BH0704: Alpha-glucosidase (EC 3.2.1.20); BH0705: Uronate isomerase (EC 5.3.1.12); uxuA (BH0706): Mannonate dehydratase (EC 4.2.1.8); fabG (BH0707): D-mannonate oxidoreductase (EC 1.1.1.57).
- rhiL-rhiF-rhiG-rhiN1-yesV. Site: ATGTAAGCACTTTCAA at -33 (score 4.9). Genes: rhiL (BH1117): Putatuve rhamnogalacturonides ABC transporter, substrate-binding protein; rhiF (BH1118): Putatuve rhamnogalacturonides ABC transporter, permease component 1; rhiG (BH1119): Putatuve rhamnogalacturonides ABC transporter, permease component 2; rhiN1 (BH1120): Rhamnogalacturonyl hydrolase (EC 3.2.1.172); yesV (BH1121): Putative integral inner membrane component.
- citS-citT. Site: ATGAAAGCGTTTATTA at -41 (score 4.8). Genes: citS (BH3839): Two-component sensor kinase; citT (BH3838): Transcriptional regulatory protein.
- msmX. Site: TTGTAAGCGCTACAAT at -47 (score 4.6). Genes: msmX (BH1140): Maltose/maltodextrin transport ATP-binding protein (EC 3.6.3.19).
- yqgX. Site: TTTTAAACGTTTTCTT at -112 (score 4.5). Genes: yqgX (BH2820): Similar to Hydroxyacylglutathione hydrolase, but in an organism lacking glutathione biosynthesis.
- ganB. Site: ATGTAAGCGTTTACTA at -47 (score 5.1). Genes: ganB (BH2023): Arabinogalactan endo-1,4-beta-galactosidase precursor (EC 3.2.1.89).
- dagA. Site: AATAAAGCGCTTTCAT at -113 (score 4.5). Genes: dagA (BH3926): Putative amino acid transporter.
- citMII. Site: TTGAAAGCGCTTAATA at -56 (score 5). Genes: citMII (BH0745): Magnesium citrate secondary transporter.
- yngI-yngH-yngHB-yngG-yngF-yngE-acsA2. Site: AAGAAACCGTTTACAA at -251 (score 4.6). Genes: yngI (BH1131): Long-chain fatty-acid-CoA ligase (EC 6.2.1.3); yngH (BH1132): Biotin carboxylase of methylcrotonyl-CoA carboxylase (EC 6.3.4.14); yngHB (BH1133): Biotin carboxyl carrier protein of methylcrotonyl-CoA carboxylase ( EC:6.4.1.2 ); yngG (BH1134): Hydroxymethylglutaryl-CoA lyase (EC 4.1.3.4); yngF (BH1135): Methylglutaconyl-CoA hydratase (EC 4.2.1.18); yngE (BH1136): Methylcrotonyl-CoA carboxylase carboxyl transferase subunit (EC 6.4.1.4); acsA2 (BH1137): Acetoacetyl-CoA synthetase [leucine] (EC 6.2.1.16).
- yngJ. Site: TTGGTAGCGCTTACAT at -105 (score 4.7). Genes: yngJ (BH1130): Isovaleryl-CoA dehydrogenase (EC 1.3.99.10).
- BH1064-BH1065-BH1066-yjmF-xynB. Site: ATGTAAGCGATTACTT at -114 (score 4.7). Genes: BH1064: ABC-type sugar transport system, substrate-binding protein; BH1065: ABC-type sugar transport system, permease component; BH1066: ABC-type sugar transport system, permease component; yjmF (BH1067): D-mannonate oxidoreductase (EC 1.1.1.57); xynB (BH1068): 1,4-beta-D-xylan xylohydrolase (EC 3.2.1.37).
- rbsB-BH3447-BH3446. Site: TTGAAAGGGGTTTCAT at -19 (score 4.6). Genes: rbsB (BH3448): ABC-type sugar transport system, periplasmic component; BH3447: Two-component sensor histidine kinase; BH3446: DNA-binding response regulator, AraC family.
- sigL. Site: TCGTAAGCGCTTACAG at -71 (score 4.4). Genes: sigL (BH3563): RNA polymerase sigma factor (sigma54).
- lctP-lutA-lutB-lutC-lutR. Site: TTTAAAACGCTTACAT at -70 (score 4.8). Genes: lctP (BH1831): L-lactate permease; lutA (BH1832): Predicted L-lactate dehydrogenase, Fe-S oxidoreductase subunit; lutB (BH1833): Predicted L-lactate dehydrogenase, Iron-sulfur cluster-binding subunit; lutC (BH1834): Predicted L-lactate dehydrogenase, hypothetical protein subunit; lutR (BH1835): Lactate-responsive regulator, GntR family.
- acsA. Site: TTGCAAGCGCTTCCAG at 6 (score 4.4). Genes: acsA (BH3234): Acetyl-coenzyme A synthetase (EC 6.2.1.1).
- bglS. Site: TTGAAAGCGCTTTCGA at -127 (score 5.1). Genes: bglS (BH3232): Endo-beta-1,3-1,4 glucanase (Licheninase) (EC 3.2.1.73).
- lcfA. Site: TTGTAACCGCTATCAA at 448 (score 4.9). Genes: lcfA (BH3103): Long-chain-fatty-acid--CoA ligase (EC 6.2.1.3).
- glpF-glpK. Site: TTGACAGCGTTTACAA at -159 (score 5). Genes: glpF (BH1092): Glycerol uptake facilitator protein; glpK (BH1093): Glycerol kinase (EC 2.7.1.30).
- treP. Sites: TTGAAAGCCTTGACAT at 136 (score 4.4); GTGAAAACGCTTGCTG at 318 (score 4.4). Genes: treP (BH2216): PTS system, trehalose-specific enzyme II, BC component (EC 2.7.1.69).
- araN. Site: ATGTAAACGTTAACAA at -113 (score 5). Genes: araN (BH0905): Alpha-arabinosides ABC transport system, substrate-binding protein.
- araP-araQ. Site: TTGTAAACGCTTTCTT at -85 (score 5.1). Genes: araP (BH0902): Alpha-arabinosides ABC transport system, permease protein 1; araQ (BH0903): Alpha-arabinosides ABC transport system, permease protein 2.
- abnB. Site: TTGTAAGGGTTTTCAC at -40 (score 4.2). Genes: abnB (BH1878): Alpha-N-arabinofuranosidase 2 (EC 3.2.1.55).
- glsA1-gudB. Site: ATGTAAACGCTTTCAT at -32 (score 5.3). Genes: glsA1 (BH2717): Glutaminase (EC 3.5.1.2); gudB (BH2718): NAD-specific glutamate dehydrogenase (EC 1.4.1.2).
- gmuB-gmuA-gmuC-gmuD-gmuR. Site: GTGAAAGCGCTTATCA at -36 (score 4.2). Genes: gmuB (BH3921): PTS system, cellobiose-specific IIB component (EC 2.7.1.69); gmuA (BH3920): PTS system, cellobiose-specific IIA component (EC 2.7.1.69); gmuC (BH3919): PTS system, cellobiose-specific IIC component (EC 2.7.1.69); gmuD (BH3918): Beta-glucosidase (EC 3.2.1.21); gmuR (BH3917): Transcriptional regulator of glucomannan utilization, GntR family.
- mmgA-mmgB-mmgC. Site: ATGTAAGCGCTTAAAT at -65 (score 5). Genes: mmgA (BH3801): 3-ketoacyl-CoA thiolase [isoleucine degradation] (EC 2.3.1.16); mmgB (BH3800): 3-hydroxybutyryl-CoA dehydrogenase (EC 1.1.1.157); mmgC (BH3799): Acyl-CoA dehydrogenase, short-chain specific (EC 1.3.99.2).
- kduI. Site: TTGAAAGCGTTATCTT at -48 (score 5.1). Genes: kduI (BH2166): 4-deoxy-L-threo-5-hexosulose-uronate ketol-isomerase (EC 5.3.1.17).
- bglP1. Site: ATGAAAGCGTTGACAA at -223 (score 5.2). Genes: bglP1 (BH0296): PTS system, beta-glucoside-specific enzyme II, ABC component.
- pta. Site: TTGGAAACGCTTTAAA at -194 (score 4.8). Genes: pta (BH3823): Phosphate acetyltransferase (EC 2.3.1.8).
- rmgR. Sites: TTGTAAACGCTATCAT at -228 (score 5.1); TTGAAAGCGCTATCAA at -36 (score 5.4). Genes: rmgR (BH0483): Transcriptional regulator of rhamnogalacturonan utilization, AraC family.
- BH3680-BH3681-BH3682-xynB-BH3684. Site: AGGAAAACGCTTACAA at 6 (score 4.9). Genes: BH3680: Predicted beta-xyloside ABC transporter, substrate-binding component; BH3681: Predicted beta-xyloside ABC transporter, permease component; BH3682: Predicted beta-xyloside ABC transporter, ATP-binding component; xynB (BH3683): Beta-xylosidase (EC 3.2.1.37); BH3684: Unknown conserved protein in bacilli.
- sacP-sacK-sacA. Site: GAGAAAGCGTTGACAA at -170 (score 4.3). Genes: sacP (BH1856): PTS sucrose-specific enzyme IIBC component; sacK (BH1857): Fructokinase (EC 2.7.1.4); sacA (BH1858): Sucrose-6-phosphate hydrolase (EC 3.2.1.26).
- RmgR. Sites: TTGTAAACGCTATCAT at -228 (score 5.1); TTGAAAGCGCTATCAA at -36 (score 5.4). Genes: RmgR (BH0483): Transcriptional regulator of rhamnogalacturonan utilization, AraC/XylS family.
- BH0193-gatA-gatB-gatC. Site: ATGAAAGCGCATCCAA at -64 (score 5). Genes: BH0193: Predicted galactitol operon regulator (transcriptional antiterminator), BglG family / PTS system, mannitol/fructose-specific IIA component; gatA (BH0192): PTS system, galactitol-specific IIA component (EC 2.7.1.69); gatB (BH0191): PTS system, galactitol-specific IIB component (EC 2.7.1.69); gatC (BH0190): PTS system, galactitol-specific IIC component (EC 2.7.1.69).
- odhA-odhB. Site: ATGAAAGCGTTATAAA at -64 (score 5). Genes: odhA (BH2206): 2-oxoglutarate dehydrogenase E1 component (EC 1.2.4.2); odhB (BH2205): 2-oxoglutarate dehydrogenase E2 component.
- msmR-msmE-msmF-msmG-melA. Site: TTGAAAACGCTTACCC at -95 (score 4.5). Genes: msmR (BH2227): Transcriptional regulator of alpha-galactoside utilization, LacI family; msmE (BH2226): Multiple sugar ABC transporter, substrate-binding protein; msmF (BH2225): Multiple sugar ABC transporter, membrane-spanning permease protein MsmF; msmG (BH2224): Multiple sugar ABC transporter, membrane-spanning permease protein MsmG; melA (BH2223): Alpha-galactosidase (EC 3.2.1.22).
- lplB-lplC-ugpB. Site: GAGAAAGCGCATTCAA at 15 (score 4.4). Genes: lplB (BH1911): Transmembrane lipoprotein; lplC (BH1912): Polysaccharide ABC transporter permease; ugpB (BH1913): ABC transporter, substrate-binding protein, putative.
- BH3845-BH3846-BH3847. Sites: ATGAAAGCGATTTCTT at -81 (score 4.9); ATGATAGCGCTTTCTG at 24 (score 4.6). Genes: BH3845: Predicted beta-glucoside-regulated ABC transport system, sugar-binding protein; BH3846: Predicted beta-glucoside-regulated ABC transport system, permease component 1; BH3847: Predicted beta-glucoside-regulated ABC transport system, permease component 2.
- ganR. Site: TTGTAAGTGTTTTCTT at -202 (score 4.6). Genes: ganR (BH2018): Galactose operon repressor, GalR-LacI family of transcriptional regulators.
